MNXR194413: reaction in the MetaNetX namespace

Reaction: verruculide A + H(+) + O2 + NADPH = chrodrimanin E + NADP(+) + H2O
Mass and charge balanced.
Compounds:
- verruculide A (MNXM1119464; chebi:156413), C25H30O5, charge 0, SMILES C[C@@H]1CC2=C3C[C@H]4[C@@]5(C)C=CC(=O)C(C)(C)[C@@H]5CC[C@]4(C)OC3=CC(O)=C2C(=O)O1
- H(+) (MNXM1; mnx:PROTON), H, charge 1, SMILES [H+]
- O2 (MNXM735438; chebi:15379), O2, charge 0, SMILES O=O
- NADPH (MNXM738702; chebi:57783), C21H26N7O17P3, charge -4, SMILES NC(=O)C1=CN([C@@H]2O[C@H](COP(=O)([O-])OP(=O)([O-])OC[C@H]3O[C@@H](N4C=NC5=C4N=CN=C5N)[C@H](OP(=O)([O-])[O-])[C@@H]3O)[C@@H](O)[C@H]2O)C=CC1
- chrodrimanin E (MNXM1119468; chebi:156417), C25H30O6, charge 0, SMILES C[C@@H]1CC2=C3C[C@H]4[C@@]5(C)C=CC(=O)C(C)(C)[C@@H]5C[C@H](O)[C@]4(C)OC3=CC(O)=C2C(=O)O1
- NADP(+) (MNXM5; chebi:58349), C21H25N7O17P3, charge -3, SMILES NC(=O)C1=CC=C[N+]([C@@H]2O[C@H](COP(=O)([O-])OP(=O)([O-])OC[C@H]3O[C@@H](N4C=NC5=C4N=CN=C5N)[C@H](OP(=O)([O-])[O-])[C@@H]3O)[C@@H](O)[C@H]2O)=C1
- H2O (WATER; mnx:WATER), H2O, charge 0, SMILES [H]O[H]

The same reaction in each source database:
- Rhea 65332: verruculide A + NADPH + O2 + H(+) = chrodrimanin E + NADP(+) + H2O
